Target: CYP2E1
Organism: Homo sapiens
Identifier: P05181
Protein name: Cytochrome P450 2E1

Regulation collected from pathway and interaction resources:
1. Signalling regulators without a cited paper, each inhibits CYP2E1: IFNG [Wang]
2. Signalling regulators without a cited paper, each activates CYP2E1: IL4, NR1I3 [Wang]
3. HNF1A (Hepatocyte nuclear factor 1-alpha) induces transcription of CYP2E1 [ExTRI, NTNU.Curated, TFactS, DoRothEA confidence D; PMID 12604681, 15488474, 18537186, 7710685]
4. RELA (Transcription factor p65) represses transcription of CYP2E1 [GEREDB, TRRUST, DoRothEA confidence D; PMID 19002106, 19928584]
5. CREB1 (Cyclic AMP-responsive element-binding protein 1) induces transcription of CYP2E1 [ExTRI, NTNU.Curated; PMID 24373582]
6. NFATC1 (Nuclear factor of activated T-cells, cytoplasmic 1) induces transcription of CYP2E1 [GEREDB, TRRUST, DoRothEA confidence D; PMID 20723539]
7. NFKB1 (Nuclear factor NF-kappa-B p105 subunit) induces transcription of CYP2E1 [TRRUST, DoRothEA confidence D; PMID 19928584]
8. STAT6 (Signal transducer and activator of transcription 6) induces transcription of CYP2E1 [GEREDB, TRRUST, DoRothEA confidence D; PMID 20723539]
9. Transcription factors without a cited paper, each represses transcription of CYP2E1: REST [TFactS]
10. Small molecules without a cited paper, each acts on CYP2E1: 3385, 42890, 6253, 657237 [CancerDrugsDB]
11. Binding partners, no direction known: FANCG [HINT, Lit-BM-17; PMID 11756225, 14499622]; POR [BioGRID, HINT, HPRD, Lit-BM-17; PMID 15980100, 15680923, 9398194]

Intercellular roles and location: intracellular, receptor, transmembrane